Possible Homo sapiens genes, matched automatically to the figure's text: CRYBG1, CAD, SLC2A1, COMT

Caption: The monolignol biosynthetic pathway with associated glycosylated products and uridine diphosphate glucosyltransferases (UGT) catalyzing in vitro this glycosylation in Arabidopsis (indicated in blue), in presence of uridine diphosphate (UDP)-glucose (references within the text). UGT72E1 has been localized in the nucleus []. PAL-dependent salicylic acid biosynthetic pathway is also represented []. Glycosylated molecules are represented in bold. 4CL, 4-coumarate ligase; AIM1, abnormal inflorescence meristem 1; BA2H, benzoic acid 2-hydroxylase; C3H, 4-coumarate 3-hydroxylase; C3′H, 4-coumaroyl shikimate/quinate 3′-hydroxylase; C4H, cinnamate-4-hydroxylase; CAD, cinnamyl alcohol dehydrogenase; CCoAOMT, caffeoyl-CoA 3-O-methyltransferase; CCR, cinnamoyl CoA reductase; COMT, caffeate O-methyltransferase; CSE, caffeoyl shikimate esterase; F5H, ferulate 5-hydroxylase; HCT, hydroxycinnamoyl-CoA:shikimate/quinate hydroxycinnamoyltransferase; PAL, phenylalanine ammonia-lyase.
Paper: Characterization of the UDP-glycosyltransferase UGT72 Family in Poplar and Identification of Genes Involved in the Glycosylation of Monolignols. Nathanael Speeckaert, et al. Int J Mol Sci. 2020 Jul;21(14):5018. PMC7404001, Figure 1
Pathway figure: Characterization of the UDP-glycosyltransferase UGT72 Family in Poplar and Identification of Genes Involved in the Glycosylation of Monolignols
